ALKBH3 (alkB, alkylation repair homolog 3 (E. coli))
Signalling relations curated in SPIKE. Organism: Homo sapiens.

- Member of: NuA4 (complex)